Organism: Pseudomonas aeruginosa PAO1
Source: PAMDB

Proteins
Gamma-glutamyltranspeptidase (ggt, PA1338)

Metabolites
Glutathione; Glutathione disulfide; Hydrogen peroxide; Water

Pathway: Arachidonic acid metabolism (PW000759, pae00590)